Pathway: molybdopterin biosynthesis
Organism: Nitratidesulfovibrio vulgaris (strain ATCC 29579 / DSM 644 / CCUG 34227 / NCIMB 8303 / VKM B-1760 / Hildenborough) (Desulfovibrio vulgaris)

Class: Cofactor biosynthesis

Member: Cyclic pyranopterin monophosphate synthase, gene moaC (DVU_0289), UniProt Q72FC5, EC 4.6.1.17
  (8S)-3',8-cyclo-7,8-dihydroguanosine 5'-triphosphate = cyclic pyranopterin phosphate + diphosphate [RHEA:49580]
  Evidence for the pathway: by sequence model
